# DDX1
Organism: Homo sapiens
Identifier: Q92499
Protein name: ATP-dependent RNA helicase DDX1

Regulation collected from pathway and interaction resources:
- ATM (Serine-protein kinase ATM) acts on DDX1 [PhosphoSite; PMID 25176654]
- MYC (Myc proto-oncogene protein) activates DDX1 [SPIKE; PMID 17093053]
- Phosphorylation at Ser377 by ATM [PhosphoSite]
- Phosphorylation at Ser671 by ATM [PhosphoSite]
- Binding partners, no direction known: CSTF2 [BioGRID, HPRD, SPIKE; PMID 11598190, 16713569]; FAM98A [HINT, IntAct; PMID 28040436, 29992460, 33961781]; HNRNPK [HPRD, SPIKE; PMID 12183465, 16713569]; NDRG1 [HPRD, SPIKE; PMID 17220478, 17145710]; RTRAF [HINT, IntAct; PMID 24608264, 33961781, 30021884]

Intercellular roles and location: intracellular
SIGNOR pathways: COVID-19 Causal Network; Innate Immune Response; SARS-CoV INNATE RESPONSE TO dsRNA